Curated chemical-gene interactions, Comparative Toxicogenomics Database
Organism: Ovis aries

Interactions in context:
- the compound inhibits the reaction [Enkephalin, Methionine inhibits the reaction [Progesterone results in decreased expression of PENK mRNA]] (PMID 17220940)

Compound: Naltrexone (MeSH D009271)
